Neuroinflammation in Ischemic Stroke: Inhibition of cAMP-Specific Phosphodiesterases (PDEs) to the Rescue
Neuroinflammation in Ischemic Stroke: Inhibition of cAMP-Specific Phosphodiesterases (PDEs) to the Rescue. Laura Ponsaerts, et al. Biomedicines. 2021 Jul;9(7):703. PMC8301462, F3

cAMP signaling pathway. Upon binding of a stimulatory ligand to a G-protein coupled receptor (GPCR), adenylyl cyclase (AC) is activated, subsequently stimulating the conversion of ATP to cAMP. cAMP can then activate its downstream targets including protein kinase A (PKA), hyperpolarization-activated cyclic nucleotide regulated channel (HCN), cyclic nucleotide-gated channel (CNGC), and exchange factor directly activated by cAMP (Epac). Activated PKA on its turn activates its downstream target cAMP response element bound protein (CREB). cAMP-specific phosphodiesterases (PDEs) catalyze cAMP to AMP. Figure created with biorender.com (accessed on 1 May 2021).
